An enzyme

## Reaction
indole + [reduced NADPH---hemoprotein reductase] + O2 = indolin-2-one + [oxidized NADPH---hemoprotein reductase] + H2O

## Reactions in KEGG
Indole + [Reduced NADPH---hemoprotein reductase] + Oxygen <=> Indolin-2-one + [Oxidized NADPH---hemoprotein reductase] + H2O (R07403)

## Substrates
indole; [reduced NADPH---hemoprotein reductase]; O2

## Products
indolin-2-one; [oxidized NADPH---hemoprotein reductase]; H2O

## Pathways
Benzoxazinoid biosynthesis (map00402)
Biosynthesis of various plant secondary metabolites (map00999)
Metabolic pathways (map01100)
Biosynthesis of secondary metabolites (map01110)

Name of this enzyme: indole-2-monooxygenase
EC 1.14.14.153
Class: Oxidoreductases > Acting on paired donors, with incorporation or reduction of molecular oxygen > With reduced flavin or flavoprotein as one donor, and incorporation of one atom of oxygen into the other donor
Systematic name: indole,[reduced NADPH---hemoprotein reductase]:oxygen oxidoreductase (2-hydroxylating)
Also called: BX2 (gene name); CYP71C4 (gene name)

## Comment
A cytochrome P-450 (heme-thiolate) protein. The enzyme is involved in the biosynthesis of protective and allelophatic benzoxazinoids in some plants, most commonly from the family of Poaceae (grasses).

## Orthologs
indole-2-monooxygenase (BX2, CYP71C4, K13223)

## History
EC 1.14.14.153 created 2012 as EC 1.14.13.137, transferred 2018 to EC 1.14.14.153

## References
Frey M et al. Analysis of a chemical plant defense mechanism in grasses. Science 277:696-9 (1997) PMID:9235894
Glawischnig E et al. Cytochrome P450 monooxygenases of DIBOA biosynthesis: specificity and conservation among grasses. Phytochemistry 50:925-30 (1999) PMID:10385992
